2-(4-morpholinyl)-8-phenyl-4H-1-benzopyran-4-one (part 6 of 10)
Homo sapiens, Comparative Toxicogenomics Database, MeSH C085911

- 2-(4-morpholinyl)-8-phenyl-4H-1-benzopyran-4-one inhibits the reaction [swietenine promotes the reaction [Hydrogen Peroxide results in increased expression of NFE2L2 mRNA]] (PMID 36880193)
- 2-(4-morpholinyl)-8-phenyl-4H-1-benzopyran-4-one inhibits the reaction [swietenine promotes the reaction [Hydrogen Peroxide results in increased expression of NFE2L2 protein]] (PMID 36880193)
- 2-(4-morpholinyl)-8-phenyl-4H-1-benzopyran-4-one inhibits the reaction [thymoquinone affects the localization of and results in increased activity of NFE2L2 protein] (PMID 24355171)
- 2-(4-morpholinyl)-8-phenyl-4H-1-benzopyran-4-one inhibits the reaction [Ursodeoxycholic Acid results in increased localization of NFE2L2 protein] (PMID 19073151)
- 2-(4-morpholinyl)-8-phenyl-4H-1-benzopyran-4-one inhibits the reaction [titanium dioxide results in increased expression of NFKB1 protein] (PMID 31068539)
- 2-(4-morpholinyl)-8-phenyl-4H-1-benzopyran-4-one results in decreased activity of [NFKB1 protein binds to NFKB1 protein] (PMID 21173233)
- 2-(4-morpholinyl)-8-phenyl-4H-1-benzopyran-4-one results in decreased activity of [RELA protein binds to NFKB1 protein] (PMID 21173233)
- 2-(4-morpholinyl)-8-phenyl-4H-1-benzopyran-4-one results in decreased activity of [REL protein binds to NFKB1 protein] (PMID 21173233)
- 2-(4-morpholinyl)-8-phenyl-4H-1-benzopyran-4-one inhibits the reaction [Bortezomib results in increased degradation of NFKBIA protein] (PMID 24085292)
- 2-(4-morpholinyl)-8-phenyl-4H-1-benzopyran-4-one inhibits the reaction [RELA protein binds to NFKBIA promoter] (PMID 21173233)
- 2-(4-morpholinyl)-8-phenyl-4H-1-benzopyran-4-one inhibits the reaction [salvin results in increased phosphorylation of NFKBIA protein] (PMID 25271104)
- 2-(4-morpholinyl)-8-phenyl-4H-1-benzopyran-4-one inhibits the reaction [Tetradecanoylphorbol Acetate results in increased phosphorylation of NFKBIA protein] (PMID 25656647)
- 2-(4-morpholinyl)-8-phenyl-4H-1-benzopyran-4-one promotes the reaction [oenothein B results in decreased phosphorylation of NFKBIB protein] (PMID 30452899)
- 2-(4-morpholinyl)-8-phenyl-4H-1-benzopyran-4-one inhibits the reaction [Dronabinol results in increased expression of NGF protein] (PMID 12834810)
- 2-(4-morpholinyl)-8-phenyl-4H-1-benzopyran-4-one inhibits the reaction [methanandamide results in increased expression of NGF protein] (PMID 12834810)
- 2-(4-morpholinyl)-8-phenyl-4H-1-benzopyran-4-one inhibits the reaction [NLRC5 protein results in increased secretion of VEGFA protein] (PMID 27338800)
- 2-(4-morpholinyl)-8-phenyl-4H-1-benzopyran-4-one inhibits the reaction [Atrazine results in decreased expression of NOS2 protein] (PMID 27431321)
- 2-(4-morpholinyl)-8-phenyl-4H-1-benzopyran-4-one inhibits the reaction [propazine results in decreased expression of NOS2 protein] (PMID 27431321)
- 2-(4-morpholinyl)-8-phenyl-4H-1-benzopyran-4-one inhibits the reaction [Simazine results in decreased expression of NOS2 protein] (PMID 27431321)
- 2-(4-morpholinyl)-8-phenyl-4H-1-benzopyran-4-one inhibits the reaction [terbutylazine results in decreased expression of NOS2 protein] (PMID 27431321)
- 2-(4-morpholinyl)-8-phenyl-4H-1-benzopyran-4-one promotes the reaction [Benzo(a)pyrene results in increased expression of NOS2 protein] (PMID 30726812)
- 2-(4-morpholinyl)-8-phenyl-4H-1-benzopyran-4-one promotes the reaction [[Methionine deficiency co-treated with Choline deficiency] results in increased expression of NOS2 mRNA] (PMID 25712622)
- 2-(4-morpholinyl)-8-phenyl-4H-1-benzopyran-4-one inhibits the reaction [(4-(((2-(3-fluoro-4-(trifluoromethyl)phenyl)-4-methyl-1,3-thiazol-5-yl)methyl)sulfanyl)-2-methylphenoxy)acetic acid results in increased phosphorylation of NOS3 protein] (PMID 19906781)
- 2-(4-morpholinyl)-8-phenyl-4H-1-benzopyran-4-one inhibits the reaction [4-(3-(2-propyl-3-hydroxy-4-acetyl)phenoxy)propyloxyphenoxy acetic acid results in increased phosphorylation of NOS3 protein] (PMID 19906781)
- 2-(4-morpholinyl)-8-phenyl-4H-1-benzopyran-4-one inhibits the reaction [amurensin G results in increased phosphorylation of NOS3 protein] (PMID 22982565)
- 2-(4-morpholinyl)-8-phenyl-4H-1-benzopyran-4-one inhibits the reaction [anagliptin inhibits the reaction [Hydrogen Peroxide results in decreased expression of NOS3 protein]] (PMID 31586451)
- 2-(4-morpholinyl)-8-phenyl-4H-1-benzopyran-4-one inhibits the reaction [arsenite results in increased phosphorylation of and results in increased activity of NOS3 protein] (PMID 11788791)
- 2-(4-morpholinyl)-8-phenyl-4H-1-benzopyran-4-one inhibits the reaction [Atrazine results in decreased expression of NOS3 protein] (PMID 27431321)
- 2-(4-morpholinyl)-8-phenyl-4H-1-benzopyran-4-one inhibits the reaction [cholesterol-3-beta,5-alpha, 6-beta-triol results in increased phosphorylation of NOS3 protein] (PMID 19616084)
- 2-(4-morpholinyl)-8-phenyl-4H-1-benzopyran-4-one inhibits the reaction [Digitoxin results in increased activity of NOS3 protein] (PMID 19446813)
- 2-(4-morpholinyl)-8-phenyl-4H-1-benzopyran-4-one inhibits the reaction [Endosulfan results in increased expression of NOS3 mRNA] (PMID 32044604)
- 2-(4-morpholinyl)-8-phenyl-4H-1-benzopyran-4-one inhibits the reaction [Nifedipine promotes the reaction [[Hydrogen Peroxide co-treated with Simvastatin] results in increased phosphorylation of and results in increased expression of NOS3 protein]] (PMID 20562903)
- 2-(4-morpholinyl)-8-phenyl-4H-1-benzopyran-4-one inhibits the reaction [propazine results in decreased expression of NOS3 protein] (PMID 27431321)
- 2-(4-morpholinyl)-8-phenyl-4H-1-benzopyran-4-one inhibits the reaction [puerarin results in increased phosphorylation of NOS3 protein] (PMID 21884717)
- 2-(4-morpholinyl)-8-phenyl-4H-1-benzopyran-4-one inhibits the reaction [[puerarin results in increased phosphorylation of NOS3 protein] which results in increased abundance of Nitric Oxide] (PMID 21884717)
- 2-(4-morpholinyl)-8-phenyl-4H-1-benzopyran-4-one inhibits the reaction [Resveratrol results in increased phosphorylation of and results in increased activity of NOS3 protein] (PMID 22314268)
- 2-(4-morpholinyl)-8-phenyl-4H-1-benzopyran-4-one inhibits the reaction [[Resveratrol results in increased phosphorylation of and results in increased activity of NOS3 protein] which results in increased abundance of Nitric Oxide] (PMID 22314268)
- 2-(4-morpholinyl)-8-phenyl-4H-1-benzopyran-4-one inhibits the reaction [Rosiglitazone inhibits the reaction [Glucose results in decreased phosphorylation of NOS3 protein]] (PMID 19767878)
- 2-(4-morpholinyl)-8-phenyl-4H-1-benzopyran-4-one inhibits the reaction [Rosiglitazone inhibits the reaction [[Glucose results in decreased phosphorylation of NOS3 protein] which results in increased abundance of Nitric Oxide]] (PMID 19767878)
- 2-(4-morpholinyl)-8-phenyl-4H-1-benzopyran-4-one inhibits the reaction [Simazine results in decreased expression of NOS3 protein] (PMID 27431321)
- 2-(4-morpholinyl)-8-phenyl-4H-1-benzopyran-4-one inhibits the reaction [Simvastatin promotes the reaction [[Hydrogen Peroxide co-treated with Nifedipine] results in increased phosphorylation of and results in increased expression of NOS3 protein]] (PMID 20562903)
- 2-(4-morpholinyl)-8-phenyl-4H-1-benzopyran-4-one inhibits the reaction [terbutylazine results in decreased expression of NOS3 protein] (PMID 27431321)
- 2-(4-morpholinyl)-8-phenyl-4H-1-benzopyran-4-one inhibits the reaction [Cadmium Chloride results in increased cleavage of NOTCH1 protein] (PMID 25118938)
- 2-(4-morpholinyl)-8-phenyl-4H-1-benzopyran-4-one inhibits the reaction [TGFB1 protein results in increased expression of NOX4 mRNA] (PMID 21131394)
- 2-(4-morpholinyl)-8-phenyl-4H-1-benzopyran-4-one inhibits the reaction [erucin results in increased expression of NQO1 mRNA] (PMID 15896333)
- 2-(4-morpholinyl)-8-phenyl-4H-1-benzopyran-4-one inhibits the reaction [salvin results in increased expression of NQO1 protein] (PMID 26686574)
- 2-(4-morpholinyl)-8-phenyl-4H-1-benzopyran-4-one inhibits the reaction [SQSTM1 protein results in increased expression of NQO1 protein] (PMID 17360324)
- 2-(4-morpholinyl)-8-phenyl-4H-1-benzopyran-4-one inhibits the reaction [[Methionine deficiency co-treated with Choline deficiency] results in increased expression of NR0B2 mRNA] (PMID 25712622)
- 2-(4-morpholinyl)-8-phenyl-4H-1-benzopyran-4-one affects the reaction [1-Methyl-4-phenylpyridinium affects the expression of NR4A3 mRNA] (PMID 12710931)
- 2-(4-morpholinyl)-8-phenyl-4H-1-benzopyran-4-one inhibits the reaction [cobaltiprotoporphyrin results in increased expression of NRF1 mRNA] (PMID 24041027)
- 2-(4-morpholinyl)-8-phenyl-4H-1-benzopyran-4-one inhibits the reaction [tricarbonylchloro(glycinato)ruthenium(II) results in increased expression of NRF1 mRNA] (PMID 24041027)
- NSDHL protein results in decreased susceptibility to 2-(4-morpholinyl)-8-phenyl-4H-1-benzopyran-4-one (PMID 23125191)
- 2-(4-morpholinyl)-8-phenyl-4H-1-benzopyran-4-one affects the reaction [diethyl maleate affects the localization of NUP153 protein] (PMID 20041180)
- 2-(4-morpholinyl)-8-phenyl-4H-1-benzopyran-4-one affects the reaction [diethyl maleate affects the localization of NUP88 protein] (PMID 20041180)
- [2-(4-morpholinyl)-8-phenyl-4H-1-benzopyran-4-one co-treated with 2-(2-amino-3-methoxyphenyl)-4H-1-benzopyran-4-one] affects the reaction [diethyl maleate affects the localization of NUP88 protein] (PMID 20041180)
- 2-(4-morpholinyl)-8-phenyl-4H-1-benzopyran-4-one inhibits the reaction [lead acetate results in decreased expression of OCLN protein] (PMID 24200059)
- 2-(4-morpholinyl)-8-phenyl-4H-1-benzopyran-4-one inhibits the reaction [Docosahexaenoic Acids results in increased expression of OSGIN1 protein] (PMID 28807874)
- 2-(4-morpholinyl)-8-phenyl-4H-1-benzopyran-4-one inhibits the reaction [baicalin inhibits the reaction [oxophenylarsine results in increased cleavage of PARP1 protein]] (PMID 38865859)
- 2-(4-morpholinyl)-8-phenyl-4H-1-benzopyran-4-one promotes the reaction [Capsaicin results in increased cleavage of and results in increased activity of PARP1 protein] (PMID 22226932)
- 2-(4-morpholinyl)-8-phenyl-4H-1-benzopyran-4-one promotes the reaction [Emodin results in increased cleavage of PARP1 protein] (PMID 27032576)
- 2-(4-morpholinyl)-8-phenyl-4H-1-benzopyran-4-one promotes the reaction [luteolin-7-glucoside results in increased cleavage of PARP1 protein] (PMID 34165247)
- 2-(4-morpholinyl)-8-phenyl-4H-1-benzopyran-4-one promotes the reaction [morusin results in increased cleavage of PARP1 protein] (PMID 33035517)
- 2-(4-morpholinyl)-8-phenyl-4H-1-benzopyran-4-one promotes the reaction [Oligopeptides analog results in increased cleavage of PARP1 protein] (PMID 24875536)
- 2-(4-morpholinyl)-8-phenyl-4H-1-benzopyran-4-one promotes the reaction [pachastrissamine analog results in increased cleavage of PARP1 protein] (PMID 35123989)
- 2-(4-morpholinyl)-8-phenyl-4H-1-benzopyran-4-one promotes the reaction [picrasidine I results in increased cleavage of PARP1 protein] (PMID 39194337)
- 2-(4-morpholinyl)-8-phenyl-4H-1-benzopyran-4-one promotes the reaction [ZH-2 compound results in increased cleavage of PARP1 protein] (PMID 32877639)
- arsenic disulfide promotes the reaction [2-(4-morpholinyl)-8-phenyl-4H-1-benzopyran-4-one results in increased cleavage of PARP1 protein] (PMID 30542770)
- [TNFSF10 protein co-treated with 2-(4-morpholinyl)-8-phenyl-4H-1-benzopyran-4-one] results in increased cleavage of PARP1 protein (PMID 19261616)
- 2-(4-morpholinyl)-8-phenyl-4H-1-benzopyran-4-one inhibits the reaction [PAWR mutant form results in decreased susceptibility to Cisplatin] (PMID 24144893)
- 2-(4-morpholinyl)-8-phenyl-4H-1-benzopyran-4-one inhibits the reaction [Trichloroethylene results in increased expression of PCNA protein] (PMID 34896440)
- 2-(4-morpholinyl)-8-phenyl-4H-1-benzopyran-4-one promotes the reaction [Tretinoin results in increased expression of PDCD4 protein] (PMID 17259349)
- 2-(4-morpholinyl)-8-phenyl-4H-1-benzopyran-4-one inhibits the reaction [PDGFB protein results in increased phosphorylation of and results in increased activity of RPS6KB1 protein] (PMID 15919668)
- 2-(4-morpholinyl)-8-phenyl-4H-1-benzopyran-4-one results in decreased susceptibility to [PDGFB protein binds to PDGFB protein] (PMID 23457620)
- U 0126 promotes the reaction [2-(4-morpholinyl)-8-phenyl-4H-1-benzopyran-4-one inhibits the reaction [PDGFB protein results in increased phosphorylation of and results in increased activity of RPS6KB1 protein]] (PMID 15919668)
- 2-(4-morpholinyl)-8-phenyl-4H-1-benzopyran-4-one inhibits the reaction [Glucose affects the localization of PDX1 protein] (PMID 9873045)
- 2-(4-morpholinyl)-8-phenyl-4H-1-benzopyran-4-one inhibits the reaction [Glucose results in increased phosphorylation of and results in increased activity of PDX1 protein] (PMID 9873045)
- 2-(4-morpholinyl)-8-phenyl-4H-1-benzopyran-4-one inhibits the reaction [Diethylhexyl Phthalate results in increased expression of PIK3CA mRNA] (PMID 23793038)
- 2-(4-morpholinyl)-8-phenyl-4H-1-benzopyran-4-one promotes the reaction [fosbretabulin analog results in decreased expression of PIK3CB protein] (PMID 35122754)
- 2-(4-morpholinyl)-8-phenyl-4H-1-benzopyran-4-one inhibits the reaction [tamibarotene results in increased expression of and results in increased activity of PIK3CG protein] (PMID 15020266)
- 2-(4-morpholinyl)-8-phenyl-4H-1-benzopyran-4-one inhibits the reaction [tamibarotene results in increased expression of PIK3CG mRNA] (PMID 15020266)
- 2-(4-morpholinyl)-8-phenyl-4H-1-benzopyran-4-one inhibits the reaction [27-hydroxycholesterol results in increased phosphorylation of PIK3R1 protein] (PMID 38180513)
- 2-(4-morpholinyl)-8-phenyl-4H-1-benzopyran-4-one inhibits the reaction [Endosulfan results in increased phosphorylation of PIK3R1 protein] (PMID 32044604)
- 2-(4-morpholinyl)-8-phenyl-4H-1-benzopyran-4-one inhibits the reaction [nickel monoxide analog results in increased phosphorylation of PIK3R1 protein] (PMID 33895847)
- 2-(4-morpholinyl)-8-phenyl-4H-1-benzopyran-4-one inhibits the reaction [Resveratrol inhibits the reaction [Glucose results in decreased expression of PIM1 mRNA]] (PMID 27049278)
- 2-(4-morpholinyl)-8-phenyl-4H-1-benzopyran-4-one inhibits the reaction [Resveratrol inhibits the reaction [Glucose results in decreased expression of PIM1 protein]] (PMID 27049278)
- 2-(4-morpholinyl)-8-phenyl-4H-1-benzopyran-4-one inhibits the reaction [Resveratrol inhibits the reaction [Hydrogen Peroxide results in decreased expression of PIM1 mRNA]] (PMID 27049278)
- 2-(4-morpholinyl)-8-phenyl-4H-1-benzopyran-4-one inhibits the reaction [Resveratrol inhibits the reaction [Hydrogen Peroxide results in decreased expression of PIM1 protein]] (PMID 27049278)
- 2-(4-morpholinyl)-8-phenyl-4H-1-benzopyran-4-one inhibits the reaction [Resveratrol results in increased expression of PIM1 mRNA] (PMID 27049278)
- [Resveratrol co-treated with 2-(4-morpholinyl)-8-phenyl-4H-1-benzopyran-4-one] results in decreased expression of PIM1 protein (PMID 27049278)
- 2-(4-morpholinyl)-8-phenyl-4H-1-benzopyran-4-one promotes the reaction [hispolon results in decreased expression of and results in decreased activity of PLAU protein] (PMID 27037602)
- [2-(4-morpholinyl)-8-phenyl-4H-1-benzopyran-4-one co-treated with Doxorubicin] results in increased expression of PMAIP1 protein (PMID 20856197)
- 2-(4-morpholinyl)-8-phenyl-4H-1-benzopyran-4-one inhibits the reaction [[Methionine deficiency co-treated with Choline deficiency] results in decreased expression of PPARA mRNA] (PMID 25712622)
- 2-(4-morpholinyl)-8-phenyl-4H-1-benzopyran-4-one inhibits the reaction [cobaltiprotoporphyrin results in increased expression of PPARGC1A mRNA] (PMID 24041027)
- 2-(4-morpholinyl)-8-phenyl-4H-1-benzopyran-4-one inhibits the reaction [tricarbonylchloro(glycinato)ruthenium(II) results in increased expression of PPARGC1A mRNA] (PMID 24041027)
- 2-(4-morpholinyl)-8-phenyl-4H-1-benzopyran-4-one affects the reaction [1-Methyl-4-phenylpyridinium affects the expression of PPIF mRNA] (PMID 12710931)
- 2-(4-morpholinyl)-8-phenyl-4H-1-benzopyran-4-one affects the reaction [1-Methyl-4-phenylpyridinium affects the expression of PPP2R2B mRNA] (PMID 12710931)
- 2-(4-morpholinyl)-8-phenyl-4H-1-benzopyran-4-one inhibits the reaction [Curcumin results in increased phosphorylation of PRKCD protein] (PMID 17171638)
- 2-(4-morpholinyl)-8-phenyl-4H-1-benzopyran-4-one inhibits the reaction [Oxygen deficiency results in increased activity of and results in increased localization of PRKCD protein] (PMID 11424089)
- sodium arsenite promotes the reaction [2-(4-morpholinyl)-8-phenyl-4H-1-benzopyran-4-one results in decreased phosphorylation of PRKCD protein] (PMID 20082316)
- [Decitabine co-treated with 2-(4-morpholinyl)-8-phenyl-4H-1-benzopyran-4-one co-treated with Sirolimus] results in increased expression of PTEN mRNA (PMID 18622747)
- PTEN protein affects the susceptibility to 2-(4-morpholinyl)-8-phenyl-4H-1-benzopyran-4-one (PMID 33256086)
- PTEN protein inhibits the reaction [2-(4-morpholinyl)-8-phenyl-4H-1-benzopyran-4-one inhibits the reaction [Oxygen deficiency results in increased expression of SLC2A1 protein]] (PMID 19808899)
- PTEN protein promotes the reaction [2-(4-morpholinyl)-8-phenyl-4H-1-benzopyran-4-one inhibits the reaction [cobaltous chloride results in increased expression of SLC2A1 protein]] (PMID 19808899)
- 2-(4-morpholinyl)-8-phenyl-4H-1-benzopyran-4-one inhibits the reaction [cholesterol-3-beta,5-alpha, 6-beta-triol results in increased expression of PTGS2 mRNA] (PMID 19616084)
- 2-(4-morpholinyl)-8-phenyl-4H-1-benzopyran-4-one inhibits the reaction [cholesterol-3-beta,5-alpha, 6-beta-triol results in increased expression of PTGS2 protein] (PMID 19616084)
- 2-(4-morpholinyl)-8-phenyl-4H-1-benzopyran-4-one inhibits the reaction [manganese chloride results in increased expression of PTGS2 protein] (PMID 19084589)
- 2-(4-morpholinyl)-8-phenyl-4H-1-benzopyran-4-one inhibits the reaction [monomethylarsonous acid results in increased expression of PTGS2 protein] (PMID 17093206)
- 2-(4-morpholinyl)-8-phenyl-4H-1-benzopyran-4-one inhibits the reaction [[nickel sulfate co-treated with macrophage stimulatory lipopeptide 2] results in increased expression of PTGS2 protein] (PMID 20600219)
- 2-(4-morpholinyl)-8-phenyl-4H-1-benzopyran-4-one inhibits the reaction [Particulate Matter results in increased expression of PTGS2 protein] (PMID 28495310, 31884678)
- 2-(4-morpholinyl)-8-phenyl-4H-1-benzopyran-4-one inhibits the reaction [Silicon Dioxide results in increased expression of PTGS2 protein] (PMID 29894800)
- 2-(4-morpholinyl)-8-phenyl-4H-1-benzopyran-4-one inhibits the reaction [sodium arsenite results in increased expression of PTGS2 protein] (PMID 23968725)
- 2-(4-morpholinyl)-8-phenyl-4H-1-benzopyran-4-one inhibits the reaction [titanium dioxide results in increased expression of PTGS2 protein] (PMID 31068539)
- 2-(4-morpholinyl)-8-phenyl-4H-1-benzopyran-4-one inhibits the reaction [Zinc results in increased expression of PTGS2 mRNA] (PMID 15980035)
- 2-(4-morpholinyl)-8-phenyl-4H-1-benzopyran-4-one inhibits the reaction [Zinc results in increased expression of PTGS2 protein] (PMID 15980035)
- 2-(4-morpholinyl)-8-phenyl-4H-1-benzopyran-4-one promotes the reaction [Benzo(a)pyrene results in increased expression of PTGS2 protein] (PMID 30726812)
- 2-(4-morpholinyl)-8-phenyl-4H-1-benzopyran-4-one affects the reaction [1-Methyl-4-phenylpyridinium affects the expression of PTPN1 mRNA] (PMID 12710931)
- 2-(4-morpholinyl)-8-phenyl-4H-1-benzopyran-4-one affects the reaction [1-Methyl-4-phenylpyridinium affects the expression of RAB32 mRNA] (PMID 12710931)
- 2-(4-morpholinyl)-8-phenyl-4H-1-benzopyran-4-one inhibits the reaction [Cisplatin results in increased expression of RAD23B protein] (PMID 21742020)
- 2-(4-morpholinyl)-8-phenyl-4H-1-benzopyran-4-one inhibits the reaction [Dronabinol results in increased localization of RAF1 protein] (PMID 12834810)
- 2-(4-morpholinyl)-8-phenyl-4H-1-benzopyran-4-one inhibits the reaction [methanandamide results in increased localization of RAF1 protein] (PMID 12834810)
- 2-(4-morpholinyl)-8-phenyl-4H-1-benzopyran-4-one inhibits the reaction [Phosphates results in increased phosphorylation of RAF1 protein] (PMID 16763222)
- 2-(4-morpholinyl)-8-phenyl-4H-1-benzopyran-4-one promotes the reaction [ON123300 results in increased phosphorylation of RAF1 protein] (PMID 24568969)
- 2-(4-morpholinyl)-8-phenyl-4H-1-benzopyran-4-one inhibits the reaction [arsenite results in increased phosphorylation of RELA protein] (PMID 36343453)
- 2-(4-morpholinyl)-8-phenyl-4H-1-benzopyran-4-one inhibits the reaction [Ethanol affects the localization of and results in increased activity of RELA protein] (PMID 18295389)
- 2-(4-morpholinyl)-8-phenyl-4H-1-benzopyran-4-one inhibits the reaction [Lipopolysaccharides results in increased localization of RELA protein] (PMID 22003094)
- 2-(4-morpholinyl)-8-phenyl-4H-1-benzopyran-4-one inhibits the reaction [Lipopolysaccharides results in increased phosphorylation of RELA protein] (PMID 22003094)
- 2-(4-morpholinyl)-8-phenyl-4H-1-benzopyran-4-one inhibits the reaction [salvin affects the localization of RELA protein] (PMID 25271104)
- 2-(4-morpholinyl)-8-phenyl-4H-1-benzopyran-4-one inhibits the reaction [Tetradecanoylphorbol Acetate results in increased phosphorylation of RELA protein] (PMID 25656647)
- 2-(4-morpholinyl)-8-phenyl-4H-1-benzopyran-4-one inhibits the reaction [titanium dioxide results in increased expression of RELA protein] (PMID 31068539)
- 2-(4-morpholinyl)-8-phenyl-4H-1-benzopyran-4-one promotes the reaction [morusin results in decreased phosphorylation of RELA protein] (PMID 33035517)
- 2-(4-morpholinyl)-8-phenyl-4H-1-benzopyran-4-one promotes the reaction [oenothein B results in decreased phosphorylation of RELA protein] (PMID 30452899)
- 2-(4-morpholinyl)-8-phenyl-4H-1-benzopyran-4-one promotes the reaction [butylparaben results in decreased phosphorylation of RPS6 protein] (PMID 29319206)
- 2-(4-morpholinyl)-8-phenyl-4H-1-benzopyran-4-one inhibits the reaction [Cadmium Chloride results in increased phosphorylation of and results in increased activity of RPS6KB1 protein] (PMID 21984483)
- 2-(4-morpholinyl)-8-phenyl-4H-1-benzopyran-4-one inhibits the reaction [cyanoginosin LR results in increased phosphorylation of RPS6KB1 protein] (PMID 26506538)
- 2-(4-morpholinyl)-8-phenyl-4H-1-benzopyran-4-one inhibits the reaction [Diethylhexyl Phthalate results in increased expression of RPS6KB1 mRNA] (PMID 23793038)
- 2-(4-morpholinyl)-8-phenyl-4H-1-benzopyran-4-one inhibits the reaction [Diethylhexyl Phthalate results in increased expression of RPS6KB1 protein] (PMID 23793038)
- 2-(4-morpholinyl)-8-phenyl-4H-1-benzopyran-4-one inhibits the reaction [Estradiol results in increased phosphorylation of RPS6KB1 protein] (PMID 31614463)
- 2-(4-morpholinyl)-8-phenyl-4H-1-benzopyran-4-one inhibits the reaction [oxophenylarsine results in increased phosphorylation of RPS6KB1 protein] (PMID 16183647)
- 2-(4-morpholinyl)-8-phenyl-4H-1-benzopyran-4-one promotes the reaction [butylparaben results in decreased phosphorylation of RPS6KB1 protein] (PMID 29319206)
- 2-(4-morpholinyl)-8-phenyl-4H-1-benzopyran-4-one promotes the reaction [quinocetone results in decreased phosphorylation of RPS6KB1 protein] (PMID 27098396)
- [Sirolimus co-treated with 2-(4-morpholinyl)-8-phenyl-4H-1-benzopyran-4-one] results in decreased phosphorylation of RPS6KB1 protein (PMID 18622747)
- 2-(4-morpholinyl)-8-phenyl-4H-1-benzopyran-4-one affects the reaction [1-Methyl-4-phenylpyridinium affects the expression of SCARB2 mRNA] (PMID 12710931)
- 2-(4-morpholinyl)-8-phenyl-4H-1-benzopyran-4-one affects the reaction [1-Methyl-4-phenylpyridinium affects the expression of SEC23A mRNA] (PMID 12710931)
- 2-(4-morpholinyl)-8-phenyl-4H-1-benzopyran-4-one inhibits the reaction [SIRPA protein inhibits the reaction [Lipopolysaccharides results in increased secretion of TNF protein]] (PMID 12805067)
- 2-(4-morpholinyl)-8-phenyl-4H-1-benzopyran-4-one inhibits the reaction [deoxynivalenol results in increased expression of SIRT1 mRNA] (PMID 34677630)
- 2-(4-morpholinyl)-8-phenyl-4H-1-benzopyran-4-one inhibits the reaction [[Methionine deficiency co-treated with Choline deficiency] results in decreased expression of SLC27A5 mRNA] (PMID 25712622)
- 2-(4-morpholinyl)-8-phenyl-4H-1-benzopyran-4-one inhibits the reaction [cobaltous chloride results in increased expression of SLC2A1 protein] (PMID 19808899)
- 2-(4-morpholinyl)-8-phenyl-4H-1-benzopyran-4-one inhibits the reaction [Oxygen deficiency results in increased expression of SLC2A1 protein] (PMID 19808899)
- 2-(4-morpholinyl)-8-phenyl-4H-1-benzopyran-4-one promotes the reaction [fosbretabulin analog results in decreased expression of SLC2A1 protein] (PMID 35122754)
- 2-(4-morpholinyl)-8-phenyl-4H-1-benzopyran-4-one inhibits the reaction [2,3',4,4',5-pentachlorobiphenyl results in decreased expression of SLC5A5 protein] (PMID 25644787)
- 2-(4-morpholinyl)-8-phenyl-4H-1-benzopyran-4-one inhibits the reaction [Carbamazepine promotes the reaction [Tretinoin results in increased expression of SLC5A5 protein]] (PMID 20300827)
- 2-(4-morpholinyl)-8-phenyl-4H-1-benzopyran-4-one inhibits the reaction [Ethanol results in increased expression of SLC8A3 protein] (PMID 33516933)
- 2-(4-morpholinyl)-8-phenyl-4H-1-benzopyran-4-one inhibits the reaction [Cadmium Chloride promotes the reaction [YAP1 protein binds to SMAD2 protein]] (PMID 28450285)
- 2-(4-morpholinyl)-8-phenyl-4H-1-benzopyran-4-one inhibits the reaction [cyanoginosin LR results in increased phosphorylation of SMAD2 protein] (PMID 27856280)
- 2-(4-morpholinyl)-8-phenyl-4H-1-benzopyran-4-one inhibits the reaction [Cadmium Chloride promotes the reaction [YAP1 protein binds to SMAD3 protein]] (PMID 28450285)
- 2-(4-morpholinyl)-8-phenyl-4H-1-benzopyran-4-one inhibits the reaction [Cadmium Chloride results in increased expression of SNAI1 protein] (PMID 25118938)
- 2-(4-morpholinyl)-8-phenyl-4H-1-benzopyran-4-one inhibits the reaction [[sodium arsenite results in increased abundance of Arsenic] which results in increased expression of SNAI1 mRNA] (PMID 39818140)
- 2-(4-morpholinyl)-8-phenyl-4H-1-benzopyran-4-one inhibits the reaction [[sodium arsenite results in increased abundance of Arsenic] which results in increased expression of SNAI1 protein] (PMID 33396024, 39818140)
- 2-(4-morpholinyl)-8-phenyl-4H-1-benzopyran-4-one inhibits the reaction [Tetradecanoylphorbol Acetate results in increased expression of SNAI1 protein] (PMID 25656647)
- 2-(4-morpholinyl)-8-phenyl-4H-1-benzopyran-4-one inhibits the reaction [TGFB1 protein results in increased expression of SNAI1 protein] (PMID 30609689)
- SB 216763 inhibits the reaction [2-(4-morpholinyl)-8-phenyl-4H-1-benzopyran-4-one inhibits the reaction [Cadmium Chloride results in increased expression of SNAI1 protein]] (PMID 25118938)
- 2-(4-morpholinyl)-8-phenyl-4H-1-benzopyran-4-one inhibits the reaction [[sodium arsenite results in increased abundance of Arsenic] which results in increased expression of SNAI2 protein] (PMID 33396024)
- 2-(4-morpholinyl)-8-phenyl-4H-1-benzopyran-4-one inhibits the reaction [TGFB1 protein results in increased expression of SNAI2 protein] (PMID 30609689)
